Left side:
- (5Z,8Z,11Z,14Z,17Z)-eicosapentaenoate [all-cis-5,8,11,14,17-icosapentaenoate]: CHEBI:58562; formula C20H29O2, charge -1; SMILES CC/C=C\C/C=C\C/C=C\C/C=C\C/C=C\CCCC(=O)[O-]
- reduced [NADPH--hemoprotein reductase]: GENERIC:11964; reactive part FMNH2 (CHEBI:57618)
- O2 [dioxygen]: CHEBI:15379; formula O2, charge 0; SMILES O=O
Right side:
- (17S,18R)-epoxy-(5Z,8Z,11Z,14Z)-eicosatetraenoate [17(S),18(R)-EETeTr(1−)]: CHEBI:76635; formula C20H29O3, charge -1; SMILES CC[C@H]1O[C@H]1C/C=C\C/C=C\C/C=C\C/C=C\CCCC(=O)[O-]
- oxidized [NADPH--hemoprotein reductase]: GENERIC:11965; reactive part FMN (CHEBI:58210)
- H2O [water]: CHEBI:15377; formula H2O, charge 0; SMILES O
- H(+) [hydron]: CHEBI:15378; formula H, charge 1; SMILES [H+]
Reaction SMILES (left to right): CC/C=C\C/C=C\C/C=C\C/C=C\C/C=C\CCCC(=O)[O-].CC1=C(C)C=C2C(=C1)NC1=C(NC(=O)NC1=O)N2C[C@H](O)[C@H](O)[C@H](O)COP(=O)([O-])[O-].O=O>>CC[C@H]1O[C@H]1C/C=C\C/C=C\C/C=C\C/C=C\CCCC(=O)[O-].CC1=C(C)C=C2C(=C1)/N=C1/C(=O)[N-]C(=O)N=C1N2C[C@H](O)[C@H](O)[C@H](O)COP(=O)([O-])[O-].[H]O[H].[H+]
Status: approved, chemically balanced.

Enzymes curated in Swiss-Prot (10 proteins, 5 organisms):
- Homo sapiens (Human): CYP2C8, Cytochrome P450 2C8 (P10632; physiological direction left-to-right; experimental; PMID:19965576); CYP2D6, Cytochrome P450 2D6 (P10635; physiological direction left-to-right; experimental; PMID:19965576); CYP2J2, Cytochrome P450 2J2 (P51589; physiological direction left-to-right; experimental; PMID:19965576)
- Mus musculus (Mouse): Cyp4a12b, Cytochrome P450 4A12B (A2A974; physiological direction left-to-right; experimental; PMID:17112342); Cyp2c23, Cytochrome P450 2C44 (E9Q5K4; physiological direction left-to-right; by similarity); Cyp4a12a, Cytochrome P450 4A12A (Q91WL5; physiological direction left-to-right; experimental; PMID:17112342)
- Rattus norvegicus (Rat): Cyp2c11, Cytochrome P450 2C11 (P08683; physiological direction left-to-right; experimental; PMID:15766564); Cyp2c23, Cytochrome P450 2C23 (P24470; physiological direction left-to-right; experimental; PMID:15766564)
- Pan paniscus (Pygmy chimpanzee) (Bonobo): CYP2D6, Cytochrome P450 2D6 (Q2XNC9; physiological direction left-to-right; by similarity)
- Pan troglodytes (Chimpanzee): CYP2D6, Cytochrome P450 2D6 (Q2XNC8; physiological direction left-to-right; by similarity)

Literature: PMID:15766564, PMID:17112342, PMID:19965576

These participants make up RHEA:39783: (5Z,8Z,11Z,14Z,17Z)-eicosapentaenoate + reduced [NADPH--hemoprotein reductase] + O2 = (17S,18R)-epoxy-(5Z,8Z,11Z,14Z)-eicosatetraenoate + oxidized [NADPH--hemoprotein reductase] + H2O + H(+)
